# enhancer of mRNA-decapping protein 3
KEGG ortholog K12615
Symbol: EDC3

## Pathways
  RNA degradation (map03018)

## Diseases
  Autosomal recessive intellectual developmental disorder (H00768)

## Functional classification
  KEGG Orthology (KO) > Brite Hierarchies > Protein families: genetic information processing > Messenger RNA biogenesis
  Messenger RNA biogenesis > Eukaryotic type > mRNA surveillance and transport factors > mRNA cycle factors > P-body specific factors
  Messenger RNA biogenesis > Eukaryotic type > mRNA degradation factors > 5'-3' decay > Decapping complex

## Genes in model organisms
  Homo sapiens (human): EDC3
  Mus musculus (house mouse): Edc3
  Drosophila melanogaster (fruit fly): Edc3
  Saccharomyces cerevisiae (budding yeast): EDC3
  Rattus norvegicus (rat): Edc3
  Danio rerio (zebrafish): edc3
  Schizosaccharomyces pombe (fission yeast): edc3

## References
  Ling SH et al. Crystal structure of human Edc3 and its functional implications. Mol Cell Biol 28:5965-76 (2008) doi:10.1128/MCB.00761-08
